Regulator: GPX1 (glutathione peroxidase 1)
Species: Homo sapiens
Database: CollecTRI2
Regulator class: candidate transcription cofactor
Content: signed links from curated resources and from text mining of abstracts (ExTRI2); counts in brackets are statements of an increase or a decrease

Activated targets (25):
- ROS1 (ROS proto-oncogene 1, receptor tyrosine kinase): ExTRI2; PMID 25401476
- SRC (SRC proto-oncogene, non-receptor tyrosine kinase): ExTRI2 (2 up, 0 down); PMID 31926619, 37673878
- ATP2A2 (ATPase sarcoplasmic/endoplasmic reticulum Ca2+ transporting 2): ExTRI2; PMID 21335461
- ACAN (aggrecan): ExTRI2; PMID 28039148
- TRPV1 (transient receptor potential cation channel subfamily V member 1): ExTRI2 (2 up, 0 down); PMID 26957303, 27021021
- CCR2 (C-C motif chemokine receptor 2): ExTRI2; PMID 34536536
- MMP2 (matrix metallopeptidase 2): ExTRI2; PMID 25356106
- CHEK2 (checkpoint kinase 2): ExTRI2; PMID 23518201
- MAPK1 (mitogen-activated protein kinase 1): ExTRI2; PMID 37673878
- HIF1A (hypoxia inducible factor 1 subunit alpha): ExTRI2; PMID 23007029
- CSF2 (colony stimulating factor 2): ExTRI2; PMID 22412999
- PLAU (plasminogen activator, urokinase): ExTRI2; PMID 25356106
- BDNF (brain derived neurotrophic factor): ExTRI2; PMID 33222572
- TH (tyrosine hydroxylase): ExTRI2; PMID 10744035
- TRPM2 (transient receptor potential cation channel subfamily M member 2): ExTRI2 (2 up, 0 down); PMID 26957303, 27021021
- MAFA (MAF bZIP transcription factor A): ExTRI2 (2 up, 0 down); PMID 19819955, 23863625
- PRAP1 (proline rich acidic protein 1): ExTRI2; PMID 26782341
- CHEK1 (checkpoint kinase 1): ExTRI2; PMID 23518201
- CAV1 (caveolin 1): ExTRI2; PMID 31871552
- PTPN1 (protein tyrosine phosphatase non-receptor type 1): ExTRI2 (2 up, 0 down); PMID 18602818, 23590304
- PRRT2 (proline rich transmembrane protein 2): ExTRI2; PMID 34536536, 17087917
- CREB1 (cAMP responsive element binding protein 1): ExTRI2; PMID 33222572
- SOD2 (superoxide dismutase 2): ExTRI2; PMID 15182862
- PTK2 (protein tyrosine kinase 2): ExTRI2; PMID 31926619
- PPP2CA (protein phosphatase 2 catalytic subunit alpha): ExTRI2 (2 up, 0 down); PMID 23590304

Repressed targets (70):
- KCNN3 (potassium calcium-activated channel subfamily N member 3): ExTRI2; PMID 31871552
- PRKAB1 (protein kinase AMP-activated non-catalytic subunit beta 1): ExTRI2; PMID 23872396
- NDRG1 (N-myc downstream regulated 1): ExTRI2; PMID 18445702
- GJA8 (gap junction protein alpha 8): ExTRI2; PMID 19067024
- ICAM1 (intercellular adhesion molecule 1): ExTRI2 (1 up, 2 down); PMID 21852236, 20219985
- CXCL3 (C-X-C motif chemokine ligand 3): ExTRI2 (1 up, 2 down); PMID 23002098, 22412999
- CASP8 (caspase 8): ExTRI2; PMID 34158609
- TPO (thyroid peroxidase): ExTRI2; PMID 2840792
- MMP12 (matrix metallopeptidase 12): ExTRI2; PMID 23002098
- CCL3 (C-C motif chemokine ligand 3): ExTRI2 (0 up, 3 down); PMID 20511341, 23002098, 19913017
- AGTRAP (angiotensin II receptor associated protein): ExTRI2; PMID 26930476
- CDKN1A (cyclin dependent kinase inhibitor 1A): ExTRI2 (1 up, 1 down); PMID 18445702, 14732290, 8824885
- G6PD (glucose-6-phosphate dehydrogenase): ExTRI2; PMID 1782590
- GLRX (glutaredoxin): ExTRI2 (1 up, 1 down); PMID 16508038, 16723478
- DDIT4 (DNA damage inducible transcript 4): ExTRI2; PMID 18445702
- PTGS2 (prostaglandin-endoperoxide synthase 2): ExTRI2; PMID 24090658
- HMOX1 (heme oxygenase 1): ExTRI2; PMID 28385808
- PLK3 (polo like kinase 3): ExTRI2; PMID 18445702
- MMP9 (matrix metallopeptidase 9): ExTRI2 (1 up, 2 down); PMID 18691391, 22412999
- HAMP (hepcidin antimicrobial peptide): ExTRI2 (1 up, 1 down); PMID 25955433
- FOS (Fos proto-oncogene, AP-1 transcription factor subunit): ExTRI2 (0 up, 2 down); PMID 26850477
- KCNN4 (potassium calcium-activated channel subfamily N member 4): ExTRI2 (1 up, 2 down); PMID 27363720, 33777959
- ALOX5 (arachidonate 5-lipoxygenase): ExTRI2 (0 up, 2 down); PMID 10880344, 32088804
- TXN (thioredoxin): ExTRI2 (0 up, 2 down); PMID 15358104
- PTK2B (protein tyrosine kinase 2 beta): ExTRI2; PMID 23872396
- GPX2 (glutathione peroxidase 2): ExTRI2 (0 up, 2 down); PMID 10915653, 9315306
- KL (klotho): ExTRI2 (1 up, 1 down); PMID 36682417, 32400101
- AKT1 (AKT serine/threonine kinase 1): ExTRI2 (1 up, 3 down); PMID 19254950, 16177185, 23872396, 37673878, 26569096
- VCAM1 (vascular cell adhesion molecule 1): ExTRI2 (1 up, 5 down); PMID 20219985, 26569096, 19729606, 21852236
- VIM (vimentin): ExTRI2; PMID 35178395
- CYBB (cytochrome b-245 beta chain): ExTRI2; PMID 24090658
- GDF15 (growth differentiation factor 15): ExTRI2; PMID 18445702
- BTG2 (BTG anti-proliferation factor 2): ExTRI2; PMID 18445702
- PRKCE (protein kinase C epsilon): ExTRI2; PMID 17087917
- CASP3 (caspase 3): ExTRI2 (1 up, 1 down); PMID 29678743, 11579147
- AGTR1 (angiotensin II receptor type 1): ExTRI2 (1 up, 2 down); PMID 36868433
- CD40 (CD40 molecule): ExTRI2; PMID 19729606
- EPHB1 (EPH receptor B1): ExTRI2; PMID 31358027
- BAX (BCL2 associated X, apoptosis regulator): ExTRI2; PMID 16132718
- ATF3 (activating transcription factor 3): ExTRI2; PMID 18445702
- TFAP2A (transcription factor AP-2 alpha): ExTRI2 (0 up, 4 down); PMID 17097614
- SELENBP1 (selenium binding protein 1): ExTRI2; PMID 25445402, 20530237
- TNF (tumor necrosis factor): ExTRI2 (1 up, 2 down); PMID 23002098, 24912638, 24090658, 22412999
- SIGMAR1 (sigma receptor chaperone 1): ExTRI2 (1 up, 2 down); PMID 31332816, 32822804
- TP53INP1 (tumor protein p53 inducible nuclear protein 1): ExTRI2; PMID 18445702
- MAPK8 (mitogen-activated protein kinase 8): ExTRI2; PMID 21852236
- HPGDS (hematopoietic prostaglandin D synthase): ExTRI2; PMID 9237936, 4004801
- FOXP3 (forkhead box P3): ExTRI2; PMID 24743300
- TXN2 (thioredoxin 2): ExTRI2; PMID 16723478
- DUSP4 (dual specificity phosphatase 4): ExTRI2; PMID 21852236
- GPT (glutamic--pyruvic transaminase): ExTRI2 (1 up, 4 down); PMID 12470500, 10564541, 10539768
- VEGFA (vascular endothelial growth factor A): ExTRI2; PMID 23287791
- DDIT3 (DNA damage inducible transcript 3): ExTRI2; PMID 25955433
- CDH2 (cadherin 2): ExTRI2; PMID 35178395
- CD14 (CD14 molecule): ExTRI2 (0 up, 2 down); PMID 20219985
- NOD2 (nucleotide binding oligomerization domain containing 2): ExTRI2; PMID 24090658
- ALB (albumin): ExTRI2; PMID 15827346
- ELOVL3 (ELOVL fatty acid elongase 3): ExTRI2 (0 up, 3 down); PMID 37726091
- PRDX6 (peroxiredoxin 6): ExTRI2; PMID 16723478
- GPX3 (glutathione peroxidase 3): ExTRI2 (1 up, 1 down); PMID 9666319, 9237936, 22843889, 34695782
- NFE2L2 (NFE2 like bZIP transcription factor 2): ExTRI2 (1 up, 1 down); PMID 32400101, 32822804
- DRD1 (dopamine receptor D1): ExTRI2; PMID 29687308
- GADD45A (growth arrest and DNA damage inducible alpha): ExTRI2 (1 up, 1 down); PMID 15203190, 18445702
- IL17A (interleukin 17A): ExTRI2; PMID 20511341
- F2 (coagulation factor II, thrombin): ExTRI2; PMID 35023342
- REG1A (regenerating family member 1 alpha): ExTRI2 (1 up, 5 down); PMID 30703484, 37107224, 36063729
- CAT (catalase): ExTRI2 (1 up, 3 down); PMID 7310544, 28385808, 16723478
- GLUL (glutamate-ammonia ligase): ExTRI2 (2 up, 1 down); PMID 36671018, 16463122
- BCL2 (BCL2 apoptosis regulator): ExTRI2; PMID 28587495, 16132718
- HSPA5 (heat shock protein family A (Hsp70) member 5): ExTRI2; PMID 25955433

Targets with no sign in the literature, given a negative sign by the database's default rules (17):
- PRKCD (protein kinase C delta): ExTRI2; PMID 28597397
- PTAFR (platelet activating factor receptor): ExTRI2; PMID 36682417
- IL19 (interleukin 19): ExTRI2; PMID 20627125
- UCP2 (uncoupling protein 2): ExTRI2; PMID 18560803
- GPX4 (glutathione peroxidase 4): ExTRI2; PMID 9237936
- PDX1 (pancreatic and duodenal homeobox 1): ExTRI2; PMID 18560803, 20586612
- SOD1 (superoxide dismutase 1): ExTRI2; PMID 34695782
- SCLY (selenocysteine lyase): ExTRI2; PMID 23811004
- SIRT3 (sirtuin 3): ExTRI2; PMID 28587495
- CDH16 (cadherin 16): ExTRI2; PMID 18753051
- SYK (spleen associated tyrosine kinase): ExTRI2; PMID 34536536
- TP53 (tumor protein p53): ExTRI2; PMID 32175417
- PTPA (protein phosphatase 2 phosphatase activator): ExTRI2; PMID 23590304
- CP (ceruloplasmin): ExTRI2; PMID 34695782
- CDH1 (cadherin 1): ExTRI2; PMID 28587495
- ETS2 (ETS proto-oncogene 2, transcription factor): ExTRI2; PMID 11573964
- PAK1 (p21 (RAC1) activated kinase 1): ExTRI2; PMID 34536536
